Reactions and enzymes of one metabolic pathway
1. homogalacturonan + UDP-alpha-D-xylose = xylogalacturonan + UDP + H+
   enzyme: xylogalacturonan beta-1,3-xylosyltransferase (EC 2.4.2.41) [Arabidopsis thaliana XGD1]
   note: natural substrates
   ids: MetaCyc RXN-9589
Gene names in square brackets are Swiss-Prot proteins with that EC number.

Pathway: xylogalacturonan biosynthesis (MetaCyc pathway; reactions matched in BKMS-react)